# TNS3
Organism: Homo sapiens
Identifier: Q68CZ2
Protein name: Tensin-3

Regulation collected from pathway and interaction resources:
- ERBB2 (Receptor tyrosine-protein kinase erbB-2) acts on TNS3 [DOMINO, HINT, PhosphoPoint, SPIKE; PMID 16273093, 22973453]
- ERBB3 (Receptor tyrosine-protein kinase erbB-3) acts on TNS3 [DOMINO, HINT, PhosphoPoint, SPIKE; PMID 16273093, 22973453]
- SRC (Proto-oncogene tyrosine-protein kinase Src) activates TNS3 [PhosphoSite, SIGNOR, iPTMnet; PMID 19732724]
- AR (Androgen receptor) regulates transcription of TNS3 [ARACNe-GTEx, HTRIdb, ReMap, DoRothEA confidence C; PMID 20610535]
- EGR1 (Early growth response protein 1) regulates transcription of TNS3 [PAZAR, ReMap, DoRothEA confidence B; PMID 20690147]
- ESR1 (Estrogen receptor) regulates transcription of TNS3 [HTRIdb, PAZAR, ReMap, DoRothEA confidence B; PMID 18414489]
- HIF1A (Hypoxia-inducible factor 1-alpha) regulates transcription of TNS3 [HTRIdb, PAZAR, ReMap, DoRothEA confidence B; PMID 19828020]
- Phosphorylation at Tyr1173 by SRC [PhosphoSite, SIGNOR; PMID 19732724]
- Phosphorylation at Tyr1206 by SRC [PhosphoSite, SIGNOR; PMID 19732724]
- Phosphorylation at Tyr1256 by SRC [PhosphoSite, SIGNOR; PMID 19732724]
- Binding partners, no direction known: BCAR1 [HINT, SPIKE; PMID 15140944, 19732724]; DDX5 [SPIKE; PMID 15660129, 19732724]; EGFR [HINT, IntAct, Lit-BM-17; PMID 15140944, 22973453, 24658140, 25402006, 31980649]; PTK2 [HINT, Lit-BM-17, SPIKE; PMID 15140944, 19732724]

Intercellular roles and location: intracellular
NetPath pathways: Epidermal growth factor receptor (EGFR); Fibroblast growth factor-1 (FGF1)